MNXR171548: reaction in the MetaNetX namespace

Reaction: NADH + 2 H(+) + (1R,3R)-chrysanthemate = (1R,3R)-chrysanthemal + NAD(+) + H2O
Mass and charge balanced.
Compounds:
- NADH (MNXM10; chebi:57945), C21H27N7O14P2, charge -2, SMILES NC(=O)C1=CN([C@@H]2O[C@H](COP(=O)([O-])OP(=O)([O-])OC[C@H]3O[C@@H](N4C=NC5=C4N=CN=C5N)[C@H](O)[C@@H]3O)[C@@H](O)[C@H]2O)C=CC1
- H(+) (MNXM1; mnx:PROTON), H, charge 1, SMILES [H+]
- (1R,3R)-chrysanthemate (MNXM726672; chebi:143900), C10H15O2, charge -1, SMILES CC(C)=C[C@@H]1[C@@H](C(=O)[O-])C1(C)C
- (1R,3R)-chrysanthemal (MNXM747397; chebi:143899), C10H16O, charge 0, SMILES CC(C)=C[C@@H]1[C@@H](C=O)C1(C)C
- NAD(+) (MNXM8; chebi:57540), C21H26N7O14P2, charge -1, SMILES NC(=O)C1=CC=C[N+]([C@@H]2O[C@H](COP(=O)([O-])OP(=O)([O-])OC[C@H]3O[C@@H](N4C=NC5=C4N=CN=C5N)[C@H](O)[C@@H]3O)[C@@H](O)[C@H]2O)=C1
- H2O (WATER; mnx:WATER), H2O, charge 0, SMILES [H]O[H]

The same reaction in each source database:
- Rhea 60708: (1R,3R)-chrysanthemal + NAD(+) + H2O = (1R,3R)-chrysanthemate + NADH + 2 H(+)
